References for The Voltage-gated K+ Channel β-subunit (Kvβ) Family (TC 8.A.5)

Accili, E.A., Y.A. Kuryshev, B.A. Wible, and A.M. Brown. (1998). Separable effects of human Kvbeta1.2 N- and C-termini on inactivation and expression of human Kv1.4. J. Physiol. 512(Pt2): 325-336.
Gulbis, J.M., M. Zhou, S. Mann, and R. MacKinnon. (2000). Structure of the cytoplasmic β subunit-T1 assembly of voltage-dependent K+ channels. Science 289: 123-127.
Jan, L.Y. and Y.N. Jan. (1997). Cloned potassium channels from eukaryotes and prokaryotes. Annu. Rev. Neurosci. 20: 91-123.
Mangubat, E.Z., T.-T. Tseng, and E. Jakobsson. (2003). Phylogenetic analyses of potassium channel auxiliary subunits. J. Mol. Microbiol. Biotechnol. (in press).
Ohanyan, V., S.M. Raph, M.M. Dwenger, X. Hu, T. Pucci, G.D. Mack, J.B. Moore Iv, W.M. Chilian, A. Bhatnagar, and M.A. Nystoriak. (2021). Myocardial Blood Flow Control by Oxygen Sensing Vascular Kvβ Proteins. Circ Res. [Epub: Ahead of Print]
Peters, C.J., M. Vaid, A.J. Horne, D. Fedida, and E.A. Accili. (2009). The molecular basis for the actions of KVbeta1.2 on the opening and closing of the KV1.2 delayed rectifier channel. Channels (Austin) 3: 314-322.
Tipparaju, S.M., S.Q. Liu, O.A. Barski, and A. Bhatnagar. (2007). NADPH binding to β-subunit regulates inactivation of voltage-gated K+ channels. Biochem. Biophys. Res. Commun. 359: 269-276.